OptFlux repository model iCyp752: hydrogen oxidation II (aerobic, NAD)
Organism: an organism that the file does not name
1 reaction and 5 genes.
The model file names no subsystems; reactions are grouped by the subsystem or pathway that their identifiers have in BiGG, VMH, KEGG or MetaCyc, so a group may be only a fragment of its pathway.

reaction | equation | compartment | EC | gene rule | PMID
Hydrogen:NAD+ oxidoreductase | NAD + H2 -> NADH + H+ | cytosol | 1.12.1.2 | (PCC8801_0096 and PCC8801_0095) and PCC8801_0097 and PCC8801_0099 and PCC8801_0098 | -